Reaction: ketosteroid,NADPH:oxygen oxidoreductase (20-hydroxylating, side-chain cleaving/17-hydroxylating, lactonizing)
KEGG reaction R07193

Equation
Ketosteroid + NADPH + H+ + Oxygen <=> Steroid lactone + NADP+ + H2O

Compounds
- H2O (C00001, H2O)
- NADPH (C00005, C21H30N7O17P3)
- NADP+ (C00006, C21H29N7O17P3)
- Oxygen (C00007, O2)
- H+ (C00080, H)
- Ketosteroid (C06479)
- Steroid lactone (C15507)

Substrate-product pairs
- NADPH / NADP+ (RC00001)

Enzymes
- ketosteroid monooxygenase (EC 1.14.13.54)
